Mir200c (MGI:MGI:3618750)
Organism: Mus musculus
Type: Gene Ontology causal activity model

Annotated activities:
- Mir200c acts causally upstream of or within cellular response to leukemia inhibitory factor [PMID 20439489]
- Mir200c acts causally upstream of or within sensory perception of sound [PMID 23646144]
- Mir200c acts causally upstream of or within response to bacterium [PMID 24205035]
- Mir200c acts causally upstream of or within interneuron axon guidance [PMID 25937343]
- Mir200c acts causally upstream of or within olfactory bulb interneuron differentiation [PMID 18184563]
- Mir200c acts causally upstream of or within cellular response to lipopolysaccharide [PMID 21247879]
- Mir200c acts causally upstream of or within cellular response to amino acid stimulus (occurs in liver) [PMID 20548288]